Reaction class: C1a-C2b:*-C2b:C6a-C6a
KEGG reaction class RC00493 (atom-type changes at the reaction centre, the different atoms and the matched atoms)

## Substrate-product pairs
Acetate / trans-Cinnamate
Acetate / 4-Coumarate

## Reactions
4-Hydroxybenzoate + Acetate + NADH + H+ <=> 4-Coumarate + 2 H2O + NAD+ (R01308)
Benzoate + Acetate + NADH + H+ <=> trans-Cinnamate + 2 H2O + NAD+ (R01426)
